4-oxoproline reductase
KEGG ortholog K25939
Symbol: BDH2
EC: 1.1.1.104

## Functional classification
- KEGG Orthology (KO) > Not Included in Pathway or Brite > Unclassified: metabolism > Enzymes with EC numbers
- Enzymes > 1. Oxidoreductases > 1.1  Acting on the CH-OH group of donors > 1.1.1  With NAD+ or NADP+ as acceptor > 1.1.1.104  4-oxoproline reductase

## Genes in model organisms
- Homo sapiens (human): BDH2
- Mus musculus (house mouse): Bdh2
- Rattus norvegicus (rat): Bdh2
- Danio rerio (zebrafish): bdh2

## Cross-references
- GO: 0016617

## References
- Kwiatkowski S et al. Recharacterization of the mammalian cytosolic type 2 (R)-beta-hydroxybutyrate dehydrogenase as 4-oxo-l-proline reductase (EC 1.1.1.104). J Biol Chem 298:101708 (2022) doi:10.1016/j.jbc.2022.101708
